hsa-miR-6826-5p
Homo sapiens, miRTarBase

Content: experimentally tested microRNA to target interactions; genes are those of the organism named

Weak evidence from HITS-CLIP, PMID 19536157 (2):
- HNRNPA3 (heterogeneous nuclear ribonucleoprotein A3)
- STRBP (spermatid perinuclear RNA binding protein)

Weak evidence from HITS-CLIP, PMID 23313552 (3):
AIFM2, RHOG, TOR1AIP1

Weak evidence from HITS-CLIP, PMID 23824327 (9):
- FDX1 (ferredoxin 1)
- PRDM10 (PR/SET domain 10)
- PPP1R1C (protein phosphatase 1 regulatory inhibitor subunit 1C)
- PTPN11 (protein tyrosine phosphatase non-receptor type 11)
- RFX1 (regulatory factor X1)
- PKHD1 (PKHD1 ciliary IPT domain containing fibrocystin/polyductin)
- SLC7A11 (solute carrier family 7 member 11)
- FGF10 (fibroblast growth factor 10)
- PTEN (phosphatase and tensin homolog)

Weak evidence from PAR-CLIP, PMID 20371350 (6):
CBX3, CSDE1, NOLC1, NSD2, PAGR1, ZNF680

Weak evidence from PAR-CLIP, PMID 21572407 (4):
CYP26B1 KPNA5 PISD ZNF280B

Weak evidence from PAR-CLIP, PMID 22012620 (1):
ZNF567

Weak evidence from PAR-CLIP, PMID 22291592 (3):
SLC2A13, CLOCK, PRKD3

Weak evidence from PAR-CLIP, PMID 23592263 (4):
- NFAT5 (nuclear factor of activated T cells 5)
- SOD2 (superoxide dismutase 2)
- UBE2G1 (ubiquitin conjugating enzyme E2 G1)
- YWHAG (tyrosine 3-monooxygenase/tryptophan 5-monooxygenase activation protein gamma)

Weak evidence from PAR-CLIP, PMID 23708386 (2):
- ATG7 (autophagy related 7)
- MEF2D (myocyte enhancer factor 2D)

Weak evidence from PAR-CLIP, PMID 24398324 (4):
- FZD6 (frizzled class receptor 6)
- PRICKLE2 (prickle planar cell polarity protein 2)
- SLC46A3 (solute carrier family 46 member 3)
- TXNIP (thioredoxin interacting protein)

Weak evidence from PAR-CLIP, PMID 26701625 (2):
- RAB5B (RAB5B, member RAS oncogene family)
- TMEM41B (transmembrane protein 41B)

Weak evidence from PAR-CLIP, PMID 27292025 (1):
- KLF7 (KLF transcription factor 7)
